Organism: Oryza sativa

Steps, following the curated links (steps without a link are placed after those that make their inputs):

(1) Conversion of L-Cys to 3-mercaptopyruvate
2OG + L-Cys -> 3MPYR + L-Glu
Compartment: mitochondrial matrix
Where:
  2OG = 2-oxoglutarate(2-)
  L-Cys = L-cysteine zwitterion
  3MPYR = 3-mercaptopyruvate
  L-Glu = L-glutamate(1-)
Leads to: step 2

(2) Conversion of 3-mercaptopyruvate to pyruvate
3MPYR + HCN -> HSCN + PYR
Compartment: mitochondrial matrix
Catalyst: thiosulfate sulfurtransferase (LOC_OS12G41500.1) (Os12g0608600) [cytosol], 3-mercaptopyruvate sulfurtransferase activity (EC 2.8.1.2)
Where:
  HCN = hydrogen cyanide
  HSCN = thiocyanate
  PYR = pyruvate

(3) Conversion of thiocyanate to hydrogen sulfide
H2O + HSCN -> H2S + cyanate
Compartment: mitochondrial matrix
Where:
  H2S = hydrosulfide
Leads to: step 4

(4) Formation of S-sulfanylglutathione
H2S + GSH -> S-sulfanylglutathione
Compartment: mitochondrial matrix
Where:
  GSH = glutathione
Leads to: step 5

(5) Formation of sulfite
S-sulfanylglutathione + H2O + O2 -> sulfite(2-) + GSH
Compartment: mitochondrial matrix
Catalyst: Sulfur dioxygenase (Os01g0667200), sulfur dioxygenase activity (EC 1.13.11.18)

(6) Conversion of sulfite to sulfate
H2O + sulfite(2-) + O2 -> H2O2 + SO4(2-)
Compartment: mitochondrial matrix
Catalyst: Sulfite oxidase (Os12g0442800), sulfite oxidase activity (EC 1.8.3.1)
Where:
  SO4(2-) = sulfate

(7) Conversion of L-Cys to L-Ala
a protein L-cysteine + L-Cys -> L-Ala + a protein-S-sulfanylcysteine
Compartment: mitochondrial matrix
Catalyst: Cysteine desulfurase (Os09g0338400), cysteine desulfurase activity (EC 2.8.1.7)
Cysteine desulfurase transferes a sulfer group from free L-cysteine to a protein L-cysteine to form alanine and protein-S-sulfanylcysteine
Where:
  L-Ala = L-alanine zwitterion

(8) Conversion of L-Cys to sulfide
H2O + L-Cys -> NH3 + S(2-) + PYR
Compartment: peroxisomal matrix
Catalyst: L-cysteine desulfhydrase 2 (Os01g0290600), L-cysteine desulfhydrase activity (EC 4.4.1.1)
Where:
  S(2-) = sulfide(2-)

(9) Conversion of L-Cys to sulfide
H2O + L-Cys -> NH3 + PYR + S(2-)
Compartment: cytosol
Catalyst: L-cysteine desulfhydrase 1 (Os01g0290100), L-cysteine desulfhydrase activity (EC 4.4.1.1)

Members (6): Os01g0290100, Os01g0290600, Os01g0667200, Os09g0338400, Os12g0442800, Os12g0608600

Name of the pathway: Cysteine degradation
Plant Reactome R-OSA-1119612; GO: L-cysteine catabolic process (GO:0019448)

Part of: Amino acid catabolism

Cysteine is a crucial metabolite in the plant immune response against pathogen attack (Álvarez et al., 2012) and in the redox signaling of different stress processes (Gotor et al., 2010). Cys degradation generates hydrogen sulfide, a potent inhibitor of aerobic respiration, which can act as a substrate for ATP production and also has important physiological functions as a signaling molecule as to improve drought resistance and regulate flower senescence (Jin et al., 2011; Zhang et al., 2011). In mitochondria, hydrogen sulfide can react spontaneously with glutathione to produce S-sulfanylglutathione, which is then converted to sulfite by sulfur dioxygenase (Holdorf et al., 2012).
Data source: RiceCyc
References, PMID: 23257241, 19955263, 21988475, 23144183, 20699647, 21986537